Nicotine_degradation
Source: PANTHER, through Pathway Commons. Organism: Homo sapiens.
Genes (9): CYP2A13, CYP2A6, CYP2A7, FMO3, INMT, UGT1A3, UGT1A4, UGT1A5, UGT2B7
Small molecules (11): (-)-cotinine; (S)-nicotine; 2-hydroxynicotine; 5'-Hydroxycotinine; Cotinine methonium ion; Norcotinine; S-adenosyl-L-methionine; UDP; UDP-alpha-D-glucuronic acid; cotinine N-oxide; trans-3-hydroxycotinine
Pathway Commons derived these pairs by rule from the database's reactions. Any PMIDs belong to those reactions, and may not test the pair.

Relations between its molecules:
- CYP2A13 catalyses a step that precedes the step catalysed by CYP2A6, CYP2A7, UGT1A3, UGT1A4, UGT1A5, UGT2B7.
- CYP2A6 catalyses a step that precedes the step catalysed by CYP2A13, CYP2A7, UGT1A3, UGT1A5, UGT2B7; UGT1A4 [PMID 10999944, 11259349, 11353760, 11805739, 12024803, 12487152 and 16 more].
- CYP2A7 catalyses a step that precedes the step catalysed by CYP2A13, CYP2A6, UGT1A3, UGT1A4, UGT1A5, UGT2B7.
- S-adenosyl-L-methionine is consumed under control of INMT.
- UDP-alpha-D-glucuronic acid is consumed under control of UGT1A3, UGT1A4, UGT1A5, UGT2B7.
- (S)-nicotine is consumed under control of CYP2A13, CYP2A6, CYP2A7, FMO3, INMT, UGT1A5; UGT1A3, UGT1A4 [PMID 12433823, 14570768, 15135306].
- (-)-cotinine is consumed under control of CYP2A13, CYP2A7, UGT1A3, UGT1A5; CYP2A6 [PMID 2362266, 3557628, 8079500, 8627511, 10409404, 12024803 and 7 more]; UGT1A4 [PMID 12433823, 14570768, 16141602].
- trans-3-hydroxycotinine is consumed under control of UGT1A3, UGT1A4, UGT1A5; UGT2B7 [PMID 16141602].
- Each of UDP-alpha-D-glucuronic acid, trans-3-hydroxycotinine is used to produce UDP.
- (S)-nicotine is used to produce 2-hydroxynicotine, UDP.
- (-)-cotinine is used to produce 5'-Hydroxycotinine [PMID 10409404]; Cotinine methonium ion, UDP; trans-3-hydroxycotinine [PMID 2362266, 3557628, 13872096]; cotinine N-oxide [PMID 3443673, 8301571, 12376133].
- Each of CYP2A13, CYP2A7 controls production of 2-hydroxynicotine, 5'-Hydroxycotinine, Norcotinine, trans-3-hydroxycotinine.
- CYP2A6 controls production of 2-hydroxynicotine, Norcotinine; 5'-Hydroxycotinine [PMID 10409404, 15734728]; trans-3-hydroxycotinine [PMID 2362266, 3557628, 8627511, 12024803, 13872096, 16141602 and 2 more].
- UGT1A3 controls production of UDP [PMID 8687483, 12433823, 14570768, 15135306, 16258079].
- UGT1A4 controls production of UDP [PMID 1339448, 3082969, 4639028, 6654901, 6796486, 8027054 and 5 more].
- Each of UGT1A5, UGT2B7 controls production of UDP [PMID 8687483, 16258079].
- S-adenosyl-L-methionine reacts with (S)-nicotine.
- UDP-alpha-D-glucuronic acid reacts with (-)-cotinine, (S)-nicotine, trans-3-hydroxycotinine.